Compound: Kanokonol
KEGG compound C17427

Properties
- Formula: C15H26O2
- Exact mass: 238.1933
- Mol weight: 238.37

Cross-references
- PubChem: 96023777
- ChEBI: 81080
- KNApSAcK: C00017514
- NIKKAJI: J244.649I
